Caption: Highly simplified schematic of the cerebellum and associated brain circuitry essential for eyeblink conditioning. Note inhibitory connections from the IN to the IO. In extinction, IN inhibition would promote IO activity decreases below baseline levels considering that the omission of the US would cease to excite climbing fibers. The strong IN inhibitory output that results during performance of the conditioned response without a US would then cause IO activity to decrease, signaling changes that would ultimately allow extinction to occur. Dashed line indicates inhibitory rubro-olivary pathway activated during RN stimulation. This pathway is hypothesized to have provided an efficient substitution for a signal of extinction normally conveyed by the interpositus.
Paper: Extinction of a Classically Conditioned Response: Red Nucleus and Interpositus. Karla Robleto, et al. J Neurosci. 2008 Mar 5;28(10):2651-2658. PMC6671190, F6
Pathway figure: Highly simplified schematic of the cerebellum and associated brain circuitry essential for eyeblink conditioning
